MNXR202810: geranylfarneyl-diphosphate diphosphate-lyase (cyclizing, (2E)-alpha-cericerene-forming)

Reaction: diphosphate + (R,2E)-alpha-cericerene = (2E,6E,10E,14E)-geranylfarnesyl diphosphate
Mass and charge balanced.
Compounds:
- diphosphate (MNXM11; chebi:33019), HO7P2, charge -3, SMILES [H]OP(=O)([O-])OP(=O)([O-])[O-]
- (R,2E)-alpha-cericerene (MNXM1409536; chebi:228261), C25H40, charge 0, SMILES CC(C)=CC/C=C(\C)[C@H]1C/C=C(\C)CC/C=C(\C)CC/C=C(\C)CC1
- (2E,6E,10E,14E)-geranylfarnesyl diphosphate (MNXM732668; chebi:57907), C25H41O7P2, charge -3, SMILES CC(C)=CCC/C(C)=C/CC/C(C)=C/CC/C(C)=C/CC/C(C)=C/COP(=O)([O-])OP(=O)([O-])[O-]
EC numbers: 4.2.3.219 ((2E)-alpha-cericerene synthase)

The same reaction in each source database:
- KEGG R13235 (geranylfarneyl-diphosphate diphosphate-lyase (cyclizing, (2E)-alpha-cericerene-forming)): all-trans-Pentaprenyl diphosphate <=> (2E)-alpha-Cericerene + Diphosphate
- Rhea 78291: (2E,6E,10E,14E)-geranylfarnesyl diphosphate = (R,2E)-alpha-cericerene + diphosphate
